Reaction: H2O + beta-Naphthyl phosphate <-> Phosphate + beta-Naphthol (SABIO-RK)

Musa acuminata: acid phosphatase (EC 3.1.3.2). Source: Purification and characterization of banana fruit acid phosphatase (PMID 11800388).
  H2O + beta-Naphthyl phosphate => beta-Naphthol + Phosphate; tissue fruit; rate law Michaelis-Menten; pH 5.8, 45 °C; Vmax/Km(beta-Naphthyl phosphate) 6.7 katal M^-1 g^-1, specific enz. activity 8.333e-08 to 3.333e-07 katal l^-1, Km(beta-Naphthyl phosphate) 0.00178 M, Vmax 0.01193 katal g^-1
Saccharomyces cerevisiae: protein-tyrosine-phosphatase (EC 3.1.3.48), CDC14 (Q00684). Source: Kinetic and Mechanistic Studies of a Cell Cycle Protein Phosphatase Cdc14 (PMID 15128740).
  H2O + beta-Naphthyl phosphate => Phosphate + beta-Naphthol; rate law Michaelis-Menten; recombinant; pH 7, 30 °C; Km(beta-Naphthyl phosphate) 0.002 ± 0.0002 M, pKa 9.38, kcat 4.2 ± 0.2 s^-1, kcat/Km(beta-Naphthyl phosphate) 2000 ± 150 M^-1 s^-1
Solanum lycopersicum: acid phosphatase (EC 3.1.3.2), P83379. Source: Purification and characterization of two secreted purple acid phosphatase isozymes from phosphate-starved tomato (Lycopersicon esculentum) cell cultures (PMID 12473124).
  beta-Naphthyl phosphate + H2O => Phosphate + beta-Naphthol; rate law Michaelis-Menten; pH 5.3, 40 °C; Vmax/Km(beta-Naphthyl phosphate) 3.567 katal M^-1 g^-1, concentration(beta-Naphthyl phosphate) 0 to 0.005 M, specific enz. activity 4.167e-07 to 4.167e-06 katal l^-1, Vmax 0.01607 katal g^-1, Km(beta-Naphthyl phosphate) 0.0045 M
Solanum lycopersicum: acid phosphatase (EC 3.1.3.2), P83380. Source: Purification and characterization of two secreted purple acid phosphatase isozymes from phosphate-starved tomato (Lycopersicon esculentum) cell cultures (PMID 12473124).
  beta-Naphthyl phosphate + H2O => Phosphate + beta-Naphthol; rate law Michaelis-Menten; pH 5.3, 40 °C; Vmax 0.003783 katal g^-1, concentration(beta-Naphthyl phosphate) 0 to 0.005 M, Km(beta-Naphthyl phosphate) 0.0039 M, specific enz. activity 4.167e-07 to 4.167e-06 katal l^-1, Vmax/Km(beta-Naphthyl phosphate) 0.9667 katal M^-1 g^-1